Relations between molecules in a Homo sapiens pathway from HumanCyc.
These relations were computed from reaction records, so a cited paper may support only one of the underlying steps.

UDP-alpha-D-glucose(2-) is consumed under control of UGDH.
UDP-alpha-D-glucose(2-) is used to produce UDP-alpha-D-glucuronate(3-).
UGDH controls production of UDP-alpha-D-glucuronate(3-) [PMID 9296457, 9737970, 15044486].

Genes (1): UGDH
Small molecules (2): UDP-alpha-D-glucose(2-); UDP-alpha-D-glucuronate(3-)

Pathway: UDP-alpha-D-glucuronate biosynthesis (from UDP-glucose)